Regulon: Daci_3836 regulon
Species: Comamonas testosteroni KF-1
Database: RegPrecise 3
Regulator family: GntR/Others
Regulator locus tag: CtesDRAFT_2682
Regulog: Daci_3836 - Comamonadaceae
Regulator type: Transcription factor
Size: 2 genes in 1 operons
Method: comparative genomics reconstruction; positions are relative to the first gene's start codon

Regulated operons:
Operon uahA-Daci_3836
  Site: TCTTGTATACATTT at -25 (score 4.3)
  uahA (CtesDRAFT_2681): Allophanate hydrolase (EC 3.5.1.54)
  Daci_3836 (CtesDRAFT_2682): Transcriptional regulator, GntR family
